n-TUtca2, Gpx4 mouse PMID:24599700
GO-CAM causal activity model. Organism: Mus musculus.
Gene products: Gpx4, n-TUtca2

Activities:
1. activity of n-TUtca2 [PMID 24599700]
   occurs in: Purkinje cell [PMID 24599700]
   is causally upstream of or within apoptotic process [PMID 24599700]

2. activity of n-TUtca2 [PMID 24599700]
   occurs in: granule cell [PMID 24599700]
   is causally upstream of or within cell population proliferation [PMID 24599700]

3. activity of n-TUtca2 [PMID 24599700]
   occurs in: GABAergic interneuron [PMID 24599700]
   is causally upstream of or within GABAergic neuron differentiation [PMID 24599700]

4. activity of Gpx4 [PMID 24599700]
   occurs in: Purkinje cell [PMID 24599700]
   is causally upstream of or within dendrite development [PMID 24599700]

5. activity of Gpx4 [PMID 24599700]
   occurs in: Purkinje cell [PMID 24599700]
   is causally upstream of or within apoptotic process [PMID 24599700]

6. activity of n-TUtca2 [PMID 24599700]
   is causally upstream of or within cerebellum morphogenesis [PMID 24599700]

7. activity of n-TUtca2 [PMID 24599700]
   is causally upstream of or within regulation of catalytic activity [PMID 24599700]

8. activity of n-TUtca2 [PMID 24599700]
   is causally upstream of or within multicellular organism growth [PMID 24599700]

9. activity of n-TUtca2 [PMID 24599700]
   is causally upstream of or within neuromuscular process controlling posture [PMID 24599700]

10. activity of n-TUtca2 [PMID 24599700]
   is causally upstream of or within neuromuscular process [PMID 24599700]

11. activity of n-TUtca2 [PMID 24599700]
   is causally upstream of or within cerebellar Purkinje cell differentiation [PMID 24599700]

12. activity of Gpx4 [PMID 24599700]
   is causally upstream of or within multicellular organism growth [PMID 24599700]

13. activity of Gpx4 [PMID 24599700]
   is causally upstream of or within cerebellum development [PMID 24599700]